Organism: Homo sapiens

Regulation collected from pathway and interaction resources:
1. AR (Androgen receptor) regulates transcription of [this gene product] [HTRIdb; PMID 20610535]
2. FOXP3 (Forkhead box protein P3) regulates transcription of [this gene product] [HTRIdb; PMID 20554955]

Intercellular roles and location: intracellular

Target: ZCCHC3
Identifier: Q9NUD5
Protein name: Zinc finger CCHC domain-containing protein 3